Regulon: MetJ regulon
Organism: Citrobacter koseri ATCC BAA-895
Source: RegPrecise 3
Regulator type: Transcription factor
Regulation mode: repressor
Size: 26 genes in 18 operons
Method: comparative genomics reconstruction; positions are relative to the first gene's start codon
Biological process: Methionine metabolism; Methionine biosynthesis
Effector: S-adenosylmethionine
Regulator family: MetJ
Regulator locus tag: CKO_03057
Regulog: MetJ - Enterobacteriales

Regulated operons:
Operon metK
  Site: AGCCATCC-(0)-AGATGTTA at -144 (score 4.7)
  metK (CKO_04317): S-adenosylmethionine synthetase (EC 2.5.1.6)
Operon folE
  Site: AGAAGAAT-(0)-AAATGTCA at -10 (score 4.7)
  folE (CKO_00638): GTP cyclohydrolase I (EC 3.5.4.16) type 1
Operon metE2
  Site: AGCCATCC-(0)-AGAAGTCT at -76 (score 5.7)
  metE2 (CKO_01563): Methionine synthase II, vitamin-B12 independent (EC 2.1.1.14)
Operon ybdH
  Site: AGACGCTT-(0)-AGACGTCT at -62 (score 6.8)
  ybdH (CKO_02560): Uncharacterized oxidoreductase YbdH
Operon metJ
  Site: GGACATCT-(0)-AAACTTCT at -189 (score 5.9)
  metJ (CKO_03057): S-adenosylmethionine-responsive transcriptional repressor MetJ
Operon mtnA
  Site: AGACATGT-(0)-AGACGTCT at -76 (score 6.8)
  mtnA (CKO_03974): Methylthioribose-1-phosphate isomerase (EC 5.3.1.23)
Operon ahpC
  Site: GGAAGTAT-(0)-AGATGTCC at -10 (score 6.2)
  ahpC (CKO_02554): Alkyl hydroperoxide reductase protein C (EC 1.6.4.-)
Operon metB-metL
  Site: AGATGTAT-(0)-TGACGTCT at -78 (score 6.9)
  metB (CKO_03055): Cystathionine gamma-synthase (EC 2.5.1.48)
  metL (CKO_03054): Aspartokinase (EC 2.7.2.4) / Homoserine dehydrogenase (EC 1.1.1.3)
Operon metA
  Site: GGATGTCT-(0)-AAACGTTT at -43 (score 6.9)
  metA (CKO_03907): Homoserine O-succinyltransferase (EC 2.3.1.46)
Operon mtnK
  Site: AGATGTAT-(0)-AGACGTCT at -35 (score 7.4)
  mtnK (CKO_03975): 5-methylthioribose kinase (EC 2.7.1.100)
Operon metN-metI-metQ
  Site: AGACGTCT-(0)-GGATGCCT at -99 (score 6.6)
  metN (CKO_03166): Methionine ABC transporter ATP-binding protein
  metI (CKO_03167): Methionine ABC transporter permease protein
  metQ (CKO_03168): Methionine ABC transporter substrate-binding protein
Operon metR
  Site: AGACGTCC-(0)-AGATGTTT at -87 (score 6.9)
  metR (CKO_00170): Homocysteine-responsive transcriptional regulator of methionine metabolism, LysR family
Operon metF
  Site: AGACGTCT-(0)-AAACGGAT at -65 (score 6.7)
  metF (CKO_03051): 5,10-methylenetetrahydrofolate reductase (EC 1.5.1.20)
Operon metE
  Site: AAACATCT-(0)-GGACGTCT at -177 (score 6.8)
  metE (CKO_00171): 5-methyltetrahydropteroyltriglutamate--homocysteine methyltransferase (EC 2.1.1.14)
Operon mtnB-mtnC-mtnD
  Site: AGACGCTT-(0)-AGATGTCT at -56 (score 6.7)
  mtnB (CKO_03971): Methylthioribulose-1-phosphate dehydratase (EC 4.2.1.109)
  mtnC (CKO_03972): 2,3-diketo-5-methylthiopentyl-1-phosphate enolase-phosphatase (EC 3.1.3.77)
  mtnD (CKO_03973): 1,2-dihydroxy-3-keto-5-methylthiopentene dioxygenase (EC 1.13.11.54)
Operon metC
  Site: AGACATCC-(0)-AGACGTAT at 44 (score 6.6)
  metC (CKO_04402): Cystathionine beta-lyase (EC 4.4.1.8)
Operon mtnE
  Site: AGACGTCT-(0)-AAGCGTCT at -75 (score 6.8)
  mtnE (CKO_02559): Methionine aminotransferase
Operon CKO_03982-mtnX-mtnY-mtnZ
  Site: AGACATCT-(0)-GGATGGCT at 11 (score 6.3)
  CKO_03982: hypothetical protein
  mtnX (CKO_03981): Predicted methylthioribose ABC transporter, ATP-binding protein
  mtnY (CKO_03980): Predicted methylthioribose ABC transporter, permease protein
  mtnZ (CKO_03979): Predicted methylthioribose ABC transporter, substrate-binding protein
